Pathway: lipoprotein biosynthesis (signal peptide cleavage)
Organism: Pseudomonas putida (strain ATCC 47054 / DSM 6125 / CFBP 8728 / NCIMB 11950 / KT2440)

Class: Protein modification

Member: Lipoprotein signal peptidase, gene lspA (PP_0604), UniProt Q88Q91, EC 3.4.23.36
  Release of signal peptides from bacterial membrane prolipoproteins. Hydrolyzes -Xaa-Yaa-Zaa-|-(S,diacylglyceryl)Cys-, in which Xaa is hydrophobic (preferably Leu), and Yaa (Ala or Ser) and Zaa (Gly or Ala) have small, neutral side chains.
  Location: Cell inner membrane; Multi-pass membrane protein
  Function: This protein specifically catalyzes the removal of signal peptides from prolipoproteins.
  Evidence for the pathway: by sequence model
